Type: synthetic organic, approved drug

Targets:
TAS2R4 [TAS2R4] (agonist; pEC50 4.1; human; PMID 30011231)
motilin receptor [MLNR] (agonist, full agonist; pEC50 5.5; human; PMID 23190027)
 (pIC50 5.8; plasmodium falciparum w2; FACS analysis following 48 hours in culture (second-generation rings); PMID 17698630)
 (pIC50 5.1; plasmodium falciparum 3d7; FACS analysis following 48 hours in culture (second-generation rings); PMID 17698630)
 (pIC50 7.5; plasmodium falciparum w2; FACS analysis following 96 hours in culture (third-generation rings); PMID 17698630)
 (pIC50 7.3; plasmodium falciparum 3d7; FACS analysis following 96 hours in culture (third-generation rings); PMID 17698630)

Ligand: azithromycin